MNXR133682: aryl sulfotransferase

Reaction: adenosine 3',5'-bisphosphate (MNXM1103458) + 4-ethylphenyl sulfate (MNXM151149) + H(+) (MNXM1) = 3'-phosphoadenylyl sulfate (MNXM1104555) + 4-ethylphenol (MNXM6877)
Mass and charge balanced.
Compounds:
- adenosine 3',5'-bisphosphate (MNXM1103458; chebi:58343), C10H11N5O10P2, charge -4, SMILES NC1=NC=NC2=C1N=CN2[C@@H]1O[C@H](COP(=O)([O-])[O-])[C@@H](OP(=O)([O-])[O-])[C@H]1O
- 4-ethylphenyl sulfate (MNXM151149; chebi:133681), C8H9O4S, charge -1, SMILES CCC1=CC=C(OS(=O)(=O)[O-])C=C1
- H(+) (MNXM1; mnx:PROTON), H, charge 1, SMILES [H+]
- 3'-phosphoadenylyl sulfate (MNXM1104555; chebi:58339), C10H11N5O13P2S, charge -4, SMILES NC1=NC=NC2=C1N=CN2[C@@H]1O[C@H](COP(=O)([O-])OS(=O)(=O)[O-])[C@@H](OP(=O)([O-])[O-])[C@H]1O
- 4-ethylphenol (MNXM6877; chebi:49584), C8H10O, charge 0, SMILES CCC1=CC=C(O)C=C1
EC numbers: 2.8.2.1 (aryl sulfotransferase); 2.8.2.3 (amine sulfotransferase)

The same reaction in each source database:
- Rhea 70607: 4-ethylphenol + 3'-phosphoadenylyl sulfate = 4-ethylphenyl sulfate + adenosine 3',5'-bisphosphate + H(+)
- SABIO-RK 8100: 3'-Phosphoadenylyl sulfate + 4-Ethylphenol = Adenosine 3',5'-bisphosphate + 4-Ethylphenyl sulfate
